Pathway figure: Mechanistic target of rapamycin (mTOR) signaling pathway
Paper: Inhibition of the Mechanistic Target of Rapamycin (mTOR)–Rapamycin and Beyond. Dudley W. Lamming. Cold Spring Harb Perspect Med. 2016 May;6(5):a025924. PMC4852795, F1
Automatic matches of the figure's words to Homo sapiens gene names (unchecked): RHEB, DEPTOR, TSC2, TSC1, PDK1, GRB10, IRS1, IRS2, ULK1, TFEB, INSR

Caption: The mechanistic target of rapamycin (mTOR) signaling pathway. Rapamycin is an acute inhibitor of mTOR complex 1 (mTORC1), which phosphorylates substrates including S6 kinase 1 (S6K1), eIF4E-binding protein 1 (4E-BP1), transcription factor EB (TFEB), unc-51-like autophagy-activating kinase 1 (Ulk1), and growth factor receptor-bound protein 10 (GRB-10). Rapamycin dosed chronically also inhibits mTOR complex 2 (mTORC2), which regulates the phosphorylation of Akt, serum/glucocorticoid regulated kinase (SGK), and members of the protein kinase C (PKC) family. mTORC2 is primarily responsive to insulin/insulin-like growth factor 1 (IGF-1) signaling, whereas mTORC1 is sensitive to insulin as well as amino acids and glucose. AMPK, Adenosine monophosphate-stimulated kinase.
